Automatic matches of the figure's words to Homo sapiens gene names (unchecked): AP1G1, CYP19A1, NEUROG1

Caption: The synthesis of androgens and estrogens occurs from the adrenal androgenic precursor, dehydroepiandrosterone (DHEA). Androgen metabolites are formed from androstenedione and testosterone via 5α-reductase (top pathway framed by solid outline) or 5β-reductase (bottom pathway framed by dotted outline). The current assay measures the 12 androgens/androgen metabolites in dark grey; those in light grey were not measured. Alternatively, androstenedione and testosterone can be converted to estrone and estradiol (in black) via aromatase. Estrogens were measured previously, using an independent assay.
Paper: Circulating androgens and postmenopausal ovarian cancer risk in the Women’s Health Initiative Observational Study. Britton Trabert, et al. Int J Cancer. ;145(8):2051-2060. PMC6660427, Figure 1
Pathway figure: Synthesis of androgens and estrogens occurs from the adrenal androgenic precursor, dehydroepiandrosterone (DHEA)
